Ortholog: endosomal transmembrane epsin interactor 1
KEGG ortholog K28654
Symbol: ENTREP1, FAM189A2

[Genes in model organisms]
* Homo sapiens (human): ENTREP1
